Possible Homo sapiens genes, matched automatically to the figure's text: GRIA1, GRIA4, SHANK1, PRKACG, PRKAR1A, PRKAR2A, PRKAR2B, PRKACA, PRKACB, PRKAR1B, CAMP, BLOC1S4, MAP1LC3A

Caption: Excitatory synapses onto MNs are impaired in the SOD1G93A mice and are restored through activation of the cAMP/PKA signaling pathway. (a) Drawing illustrating a normal excitatory synapse in a WT mouse. (b) In the presymptomatic SOD1G93A mice (~ 50 days old), the GLUR subunits of the AMPA receptors and the scaffold proteins (Shank1, Homer) are less expressed in the postsynaptic side of excitatory synapses. At the same time, the presynaptic element does not seem affected. The postsynaptic disruption is responsible for a significant decrease of the EPSP amplitude (Bączyk, Alami et al., ). (c) Activation of the cAMP/PKA pathway, either through intracellular iontophoretic ejection of Sp‐AMP (a cAMP agonist) or through CNO‐activation of a DREADD G(s) specifically inserted in MN using an AAV9 vector, partially restores the synaptic impairment, entailing a firing increase and a burden decrease of disease markers such as misfSOD1, LC3A and p62 aggregates (Bączyk, Alami et al., ). The authors would like to thank Prof. Francesco Roselli who has drawn a preliminary draft of this figure and Dr. Marin Manuel who has prepared the final version
Paper: Is there hope that transpinal direct current stimulation corrects motoneuron excitability and provides neuroprotection in amyotrophic lateral sclerosis?. Marcin Bączyk, et al. Physiol Rep. 2021 Jan;9(2):e14706. PMC7814489, F2
Pathway figure: Excitatory synapses onto MNs are impaired in the SOD1G93A mice and are restored through activation of the cAMP/PKA signaling pathway
